Airway epithelial injury
Key event 1586, AOP-Wiki

Level of organisation: Cellular
Upstream events: Proteasomal dysfunction
Downstream events: Increase, Inflammation

Part of:
- α-diketone-induced bronchiolitis obliterans (AOP 280, as key event)
- AOPs of amorphous silica nanoparticles: ROS-mediated oxidative stress increased respiratory dysfunction and diseases. (AOP 481, as key event)

How it works:
Inhalation of to low concentrations of α-diketones generally does not result in airway injury. However, above a certain threshold the airway epithelium becomes persistently damaged.

How it is measured or detected:
Histopathological abnormalities in exposed rats, airway epithelial necrosis, flattening of the airway epithelial cells, loss of cilia (Foster et al. 2017), gaps in the epithelial layer (Hubbs et al. 2002, 2008). Also a reduced expression of club cell secretory protein in airway epithelium has been observed after a-diketone exposure (Palmer et al. 2011). Within in vitro models of airway epithelium, the loss of epithelial barrier function following exposure can be measured as a reduction in transepithelial electrical resistance (TEER, Fedan et al. 2006, Zaccone et al 2015)

References:
Foster, M. W., Gwinn, W. M., Kelly, F. L., Brass, D. M., Valente, A. M., Moseley, M. A., … Palmer, S. M. (2017). Proteomic Analysis of Primary Human Airway Epithelial Cells Exposed to the Respiratory Toxicant Diacetyl. Journal of Proteome Research, 16(2), 538–549. https://doi.org/10.1021/acs.jproteome.6b00672
Hubbs, A. F., Goldsmith, W. T., Kashon, M. L., Frazer, D., Mercer, R. R., Battelli, L. A., … Castranova, V. (2008). Respiratory Toxicologic Pathology of Inhaled Diacetyl in Sprague-Dawley Rats. Toxicologic Pathology, 36(2), 330–344. https://doi.org/10.1177/0192623307312694
Palmer, S. M., Flake, G. P., Kelly, F. L., Zhang, H. L., Nugent, J. L., Kirby, P. J., … Morgan, D. L. (2011). Severe airway epithelial injury, aberrant repair and Bronchiolitis obliterans develops after diacetyl instillation in rats. PLoS ONE, 6(3). https://doi.org/10.1371/journal.pone.0017644
Zaccone, E. J., Goldsmith, W. T., Shimko, M. J., Wells, J. R., Schwegler-Berry, D., Willard, P. A., … Fedan, J. S. (2015). Diacetyl and 2,3-pentanedione exposure of human cultured airway epithelial cells: Ion transport effects and metabolism of butter flavoring agents. Toxicology and Applied Pharmacology, 289, 542–549. https://doi.org/10.1016/j.taap.2015.10.004